MNXR154904: Biomass component: Membrane lipids

Reaction: Biomass: membrane lipids [side 1] = BIOMASS [side 1] + 0.0436193879090011 1,2-Diacyl-sn-glycerol(16:1(9Z)/16:3(6Z,9Z,12Z)) [side 2] + 0.0122679528494066 2-O-acyl-sulfoquinovosyl diacylglycerol(20:5(5Z,8Z,11Z,14Z,17Z)/16:0/2-O-20:5(5Z,8Z,11Z,14Z,17Z)) [side 2] + 0.0627028701191891 Diacylglyceryl-N,N,N-trimethyl-beta-alanine (20:5(5Z,8Z,11Z,14Z,17Z)/20:5(5Z,8Z,11Z,14Z,17Z)) [side 1] + 0.165855906994616 1,2-Diacyl-3-O-galactosyl-sn-glycerol(14:0/16:3(6Z,9Z,12Z)) [side 2] + 0.0949621336896397 1,2-Diacyl-3-O-galactosyl-sn-glycerol(20:5(5Z,8Z,11Z,14Z,17Z)/16:4(6Z,9Z,12Z,15Z)) [side 2] + 0.0368038585482197 Phosphatidylinositol(16:1(9Z)/16:0) [side 1] + 0.00225866643016295 Phosphatidylcholine(14:0/14:0) [side 1] + 0.0209475294903617 Phosphatidylcholine(18:1(9Z)/18:1(9Z)) [side 1] + 0.0209475294903617 Phosphatidylcholine(18:2(9Z,12Z)/18:2(9Z,12Z)) [side 1] + 0.0301369077275033 Phosphatidylcholine(20:5(5Z,8Z,11Z,14Z,17Z)/20:5(5Z,8Z,11Z,14Z,17Z)) [side 1] + 0.108927153349881 Phosphatidylcholine (20:5(5Z,8Z,11Z,14Z,17Z)/16:2(9Z,12Z)) [side 1] + 0.0335160471845787 Phosphatidylcholine(22:6(4Z,7Z,10Z,13Z,16Z,19Z)/22:6(4Z,7Z,10Z,13Z,16Z,19Z)) [side 1] + 0.0164595034062872 Phosphatidylethanolamine(20:5(5Z,8Z,11Z,14Z,17Z)/20:5(5Z,8Z,11Z,14Z,17Z)) [side 1] + 0.0749708229685956 Phosphatidylglycerol(16:0/16:1(3E)) [side 2] + 0.0530670747089163 Sulfoquinovosyl diacylglycerol(16:1(9Z)/24:0) [side 1] + 0.134885460026289 Sulfoquinovosyldiacylglycerol (n-C16 0) [side 2] + 0.233769249310123 1,2-Diacyl-3-beta-D-galactosyl-sn-glycerol (n-C16 1) [side 2] + 0.0749708229685956 Digalactosyl-diacylglycerol(n-C16 1) [side 2] + 0.0655851574858635 Sulfoquinovosyldiacylglycerol (n-C16 1) [side 2] + 0.013528825781151 Phosphatidylethanolamine (dihexadec-9enoyl, n-C16:1) [side 1]
Not balanced or not checked. Transport between compartments.
Compounds:
- Biomass: membrane lipids (MNXM1092608; biggM:biomass_mem_lipids)
- BIOMASS (BIOMASS; mnx:BIOMASS)
- 1,2-Diacyl-sn-glycerol(16:1(9Z)/16:3(6Z,9Z,12Z)) (MNXM1091522; biggM:12dgr1619Z163n4)
- 2-O-acyl-sulfoquinovosyl diacylglycerol(20:5(5Z,8Z,11Z,14Z,17Z)/16:0/2-O-20:5(5Z,8Z,11Z,14Z,17Z)) (MNXM1092585; biggM:asq205n31602o205n3)
- Diacylglyceryl-N,N,N-trimethyl-beta-alanine (20:5(5Z,8Z,11Z,14Z,17Z)/20:5(5Z,8Z,11Z,14Z,17Z)) (MNXM1092857; biggM:dgta205n3)
- 1,2-Diacyl-3-O-galactosyl-sn-glycerol(14:0/16:3(6Z,9Z,12Z)) (MNXM1093365; biggM:mgdg140163n4)
- 1,2-Diacyl-3-O-galactosyl-sn-glycerol(20:5(5Z,8Z,11Z,14Z,17Z)/16:4(6Z,9Z,12Z,15Z)) (MNXM1093381; biggM:mgdg205n3164n1)
- Phosphatidylinositol(16:1(9Z)/16:0) (MNXM1093613; biggM:pail1619Z160)
- Phosphatidylcholine(14:0/14:0) (MNXM1093702; biggM:pc140)
- Phosphatidylcholine(18:1(9Z)/18:1(9Z)) (MNXM1093776; biggM:pc181_9)
- Phosphatidylcholine(18:2(9Z,12Z)/18:2(9Z,12Z)) (MNXM1093777; biggM:pc182_9_12)
- Phosphatidylcholine(20:5(5Z,8Z,11Z,14Z,17Z)/20:5(5Z,8Z,11Z,14Z,17Z)) (MNXM1093792; biggM:pc205n3)
- Phosphatidylcholine (20:5(5Z,8Z,11Z,14Z,17Z)/16:2(9Z,12Z)) (MNXM1093796; biggM:pc205n3162n4)
- Phosphatidylcholine(22:6(4Z,7Z,10Z,13Z,16Z,19Z)/22:6(4Z,7Z,10Z,13Z,16Z,19Z)) (MNXM1093808; biggM:pc226n3)
- Phosphatidylethanolamine(20:5(5Z,8Z,11Z,14Z,17Z)/20:5(5Z,8Z,11Z,14Z,17Z)) (MNXM1093898; biggM:pe205n3)
- Phosphatidylglycerol(16:0/16:1(3E)) (MNXM1093939; biggM:pg1601613E)
- Sulfoquinovosyl diacylglycerol(16:1(9Z)/24:0) (MNXM1094137; biggM:sqdg1619Z240)
- Sulfoquinovosyldiacylglycerol (n-C16 0) (MNXM146235; biggM:sqdg160)
- 1,2-Diacyl-3-beta-D-galactosyl-sn-glycerol (n-C16 1) (MNXM146469; biggM:mgdg161)
- Digalactosyl-diacylglycerol(n-C16 1) (MNXM147087; biggM:dgdg161)
- Sulfoquinovosyldiacylglycerol (n-C16 1) (MNXM147312; biggM:sqdg161)
- Phosphatidylethanolamine (dihexadec-9enoyl, n-C16:1) (MNXM739592; biggM:pe161), C37H70NO8P, charge 0, SMILES CCCCCCC=CCCCCCCCC(=O)OCC(COP(=O)([O-])OCC[NH3+])OC(=O)CCCCCCCC=CCCCCCC

The same reaction in each source database:
- BiGG BIOMASS_mem_lipids_c (Biomass component: Membrane lipids): Biomass: membrane lipids [cytosol] = BIOMASS [cytosol] + 0.013528825781151 Phosphatidylethanolamine (dihexadec-9enoyl, n-C16:1) [cytosol] + 0.134885460026289 Sulfoquinovosyldiacylglycerol (n-C16 0) [chloroplast] + 0.00225866643016295 Phosphatidylcholine(14:0/14:0) [cytosol] + 0.0209475294903617 Phosphatidylcholine(18:1(9Z)/18:1(9Z)) [cytosol] + 0.0301369077275033 Phosphatidylcholine(20:5(5Z,8Z,11Z,14Z,17Z)/20:5(5Z,8Z,11Z,14Z,17Z)) [cytosol] + 0.0335160471845787 Phosphatidylcholine(22:6(4Z,7Z,10Z,13Z,16Z,19Z)/22:6(4Z,7Z,10Z,13Z,16Z,19Z)) [cytosol] + 0.0209475294903617 Phosphatidylcholine(18:2(9Z,12Z)/18:2(9Z,12Z)) [cytosol] + 0.0164595034062872 Phosphatidylethanolamine(20:5(5Z,8Z,11Z,14Z,17Z)/20:5(5Z,8Z,11Z,14Z,17Z)) [cytosol] + 0.0368038585482197 Phosphatidylinositol(16:1(9Z)/16:0) [cytosol] + 0.233769249310123 1,2-Diacyl-3-beta-D-galactosyl-sn-glycerol (n-C16 1) [chloroplast] + 0.165855906994616 1,2-Diacyl-3-O-galactosyl-sn-glycerol(14:0/16:3(6Z,9Z,12Z)) [chloroplast] + 0.0949621336896397 1,2-Diacyl-3-O-galactosyl-sn-glycerol(20:5(5Z,8Z,11Z,14Z,17Z)/16:4(6Z,9Z,12Z,15Z)) [chloroplast] + 0.0749708229685956 Digalactosyl-diacylglycerol(n-C16 1) [chloroplast] + 0.0655851574858635 Sulfoquinovosyldiacylglycerol (n-C16 1) [chloroplast] + 0.0749708229685956 Phosphatidylglycerol(16:0/16:1(3E)) [chloroplast] + 0.0436193879090011 1,2-Diacyl-sn-glycerol(16:1(9Z)/16:3(6Z,9Z,12Z)) [chloroplast] + 0.0530670747089163 Sulfoquinovosyl diacylglycerol(16:1(9Z)/24:0) [cytosol] + 0.0122679528494066 2-O-acyl-sulfoquinovosyl diacylglycerol(20:5(5Z,8Z,11Z,14Z,17Z)/16:0/2-O-20:5(5Z,8Z,11Z,14Z,17Z)) [chloroplast] + 0.108927153349881 Phosphatidylcholine (20:5(5Z,8Z,11Z,14Z,17Z)/16:2(9Z,12Z)) [cytosol] + 0.0627028701191891 Diacylglyceryl-N,N,N-trimethyl-beta-alanine (20:5(5Z,8Z,11Z,14Z,17Z)/20:5(5Z,8Z,11Z,14Z,17Z)) [cytosol]
